Pathway figure: Interaction of acetic acid bacteria and lactic acid bacteria in multispecies solid-state fermentation of traditional Chinese cereal vinegar
Paper: Interaction of acetic acid bacteria and lactic acid bacteria in multispecies solid-state fermentation of traditional Chinese cereal vinegar. Menglei Xia, et al. Front Microbiol. 2022;13:964855. PMC9557190, F6

Caption: The sketch map of metabolism changes in L. helveticus CGMCC 12062 (A) and A. pasteurianus CGMCC 3089 (B) under coculture condition compared with that of mono-culture. Red represents up-regulation of metabolic pathway or gene transcription, and green represents down-regulation.
